EC 3.2.1.14: chitinase (BRENDA) (part 11 of 18)
Reaction: Random hydrolysis of N-acetyl-beta-D-glucosaminide (1->4)-beta-linkages in chitin and chitodextrins

Barboza-Corona, J.; Ortiz-Rodriguez, T.; de la Fuente-Salcido, N.; Bideshi, D.; Ibarra, J.; Salcedo-Hernandez, R. Hyperproduction of chitinase influences crystal toxin synthesis and sporulation of Bacillus thuringiensis (2009), Antonie van Leeuwenhoek, 96, 31-42.
Organisms: Bacillus thuringiensis
Function: physiological function (expression of chitinase in Bacillus thuringiensis under the control of a strong promoter and a 5'-mRNA stabilizing sequence leads to markedly elevated chinolytic activity and a diminution of 10-20% in size of the crystals produced. Strains overexpressing chitinase produce fewer viable spores. No change in protease activity is observed depsite teh overproduction of chitinase)
Cloning: expression in Bacillus thuringiensis under the control of a strong promoter and a 5'-mRNA stabilizing sequence as well as under control of the native promoter
Application: synthesis (expression of chitinase in Bacillus thuringiensis under the control of a strong promoter and a 5'-mRNA stabilizing sequence leads to markedly elevated chinolytic activity and a diminution of 10-20% in size of the crystals produced. Strains overexpressing chitinase produce fewer viable spores. No change in protease activity is observed depsite teh overproduction of chitinase)

Kern, M.F.; Maraschin, S.d.e..F.; Vom Endt, D.; Schrank, A.; Vainstein, M.H.; Pasquali, G. Expression of a chitinase gene from Metarhizium anisopliae in tobacco plants confers resistance against Rhizoctonia solani (2010), Appl. Biochem. Biotechnol., 160, 1933-1946.
Organisms: Metarhizium anisopliae
Cloning: expression in Nicotiana tabacum
Application: agriculture (expression of enzyme in tobacco. The highest chitinase activities are found in plants harboring two copies of chitinase inserts at different loci. Copy number has observable effects neither on plant growth nor development, but substantial heterogeneity concerning production of the recombinant chitinase, and both general and specific chitinolytic activities are detected in leaf extracts from primary transformants. Transformants show a stable inheritance pattern, with transgene segregation following a mendelian dihybrid ratio. Selected plants expressing high levels of CHIT42 are consistently resistant to the soilborne pathogen Rhizoctonia solani)
Names used: CHIT42

Wang, S.; Shao, B.; Fu, H.; Rao, P. Isolation of a thermostable legume chitinase and study on the antifungal activity (2009), Appl. Microbiol. Biotechnol., 85, 313-321.
Organisms: Phaseolus vulgaris
Substrates and products: colloidal chitin + H2O -> N-acetyl-D-glucosamine + ?
Inhibitors (-): Cu2+ (strong inhibition); Hg2+ (strong inhibition); Pb2+ (strong inhibition)
Specific activity: 68 µmol/min/mg (pH 5.4, 50°C)
Function: physiological function (enzyme has potent inhibitory action toward fungal species including Botrytis cinerea, Physalospora piricola, Fusarium oxysporum, and Pythium aphanidermatum)
Subunits: monomer (1 * 30600, SDS-PAGE)
Molecular weight: 30600 Da (PAGE)
pH optimum: 5.5
Temperature optimum: 40-55 °C
pI: 7.6 (isoelectric focusing)
Thermal stability: 58 °C (stable up to); 85 °C (2 min, complete inactivation)

Islam, S.A.; Cho, K.M.; Hong, S.J.; Math, R.K.; Kim, J.M.; Yun, M.G.; Cho, J.J.; Heo, J.Y.; Lee, Y.H.; Kim, H.; Yun, H.D. Chitinase of Bacillus licheniformis from oyster shell as a probe to detect chitin in marine shells (2010), Appl. Microbiol. Biotechnol., 86, 119-129.
Organisms: Bacillus licheniformis
Protein: chiB (Q1EM71) (isoform ChiB)
Substrates and products: 4-methylumbelliferyl beta-N,N'-diacetylchitobioside + H2O -> 4-methylumbelliferol + beta-N,N'-diacetylchitobiose; alpha-chitin + H2O -> ?
Metals and ions: Mn2+ (25 mM, about 80% stimulation)
KM: 0.009 mM for 4-methylumbelliferyl beta-N,N'-diacetylchitobioside (pH 8.0, 55°C); 0.129 mM for alpha-chitin (pH 8.0, 55°C)
Function: physiological function (enzyme consists of a catalytic domain, a fibronectin type III domain, and a chitin binding domain. The catalytic domain with one amino acid in C-terminal region is sufficient for chitinase activity. The C-terminus is important in binduing to shell powder)
Subunits: x * 62000, SDS-PAGE, x * 62135, calculated; enzyme consists of a catalytic domain, a fibronectin type III domain , and a chitin binding domain. The catalytic domain with one amino acid in C-terminal region is sufficient for chitinase activity. The C-terminus is important in binduing to shell powder
Molecular weight: 62000 Da (x * 62000, SDS-PAGE, x * 62135, calculated); 62135 Da (x * 62000, SDS-PAGE, x * 62135, calculated)
pH optimum: 9
Temperature optimum: 55 °C
Names used: Chi18B

Duzhak, A.B.; Panfilova, Z.I.; Duzhak, T.G.; Vasyunina, E.A. Extracellular chitinases of mutant superproducing strain Serratia marcescens M-1 (2009), Biochemistry (Moscow), 74, 209-214.
Organisms: Serratia marcescens
Protein: chiA (P07254), chiB (P11797), Q8VQN1 (chiA (P07254): isoform ChiA; chiB (P11797): isoform ChiB; Q8VQN1: isoform ChiC)
Localisation: extracellular
Subunits: x * 54000, SDS-PAGE; x * 62000, SDS-PAGE; x * 52000, SDS-PAGE
Molecular weight: 52000 Da (x * 52000, SDS-PAGE); 54000 Da (x * 54000, SDS-PAGE); 62000 Da (x * 62000, SDS-PAGE)

Taira, T.; Fujiwara, M.; Dennhart, N.; Hayashi, H.; Onaga, S.; Ohnuma, T.; Letzel, T.; Sakuda, S.; Fukamizo, T. Transglycosylation reaction catalyzed by a class V chitinase from cycad, Cycas revoluta: A study involving site-directed mutagenesis, HPLC, and real-time ESI-MS (2010), Biochim. Biophys. Acta, 1804, 668-675.
Organisms: Cycas revoluta
Substrates and products: GlcNACbeta(1-4)GlcNAcbeta(1-4)GlcNAcbeta(1-4)GlcNAc + H2O -> 2 GlcNACbeta(1-4)GlcNAcbeta (product: some (GlcNAc)3 is produced through transglycosylation reaction); GlcNACbeta(1-4)GlcNAcbeta(1-4)GlcNAcbeta(1-4)GlcNAcbeta(1-4)GlcNAc + H2O -> GlcNACbeta(1-4)GlcNAcbeta(1-4)GlcNAc + GlcNACbeta(1-4)GlcNAcbeta; GlcNACbeta(1-4)GlcNAcbeta(1-4)GlcNAcbeta(1-4)GlcNACbeta(1-4)GlcNAcbeta(1-4)GlcNAc + H2O -> GlcNACbeta(1-4)GlcNAcbeta(1-4)GlcNAc + GlcNACbeta(1-4)GlcNAcbeta(1-4)GlcNAcbeta(1-4)GlcNAc + GlcNACbeta(1-4)GlcNAcbeta (product: product distribution is (GlcNAc)3 >(GlcNAc)4 > (GlcNAc)2 for the wild type enzyme. Some (GlcNAc)5 is produced, without formation of GlcNAc, suggesting that it is not directly produced from the initial substrate (GlcNAc)6 but produced through transglycosylation reaction)
Inhibitors (-): allosamidin
IC50: 0.00057 mM for allosamidin (wild-type, pH 5.2); 0.0006 mM for allosamidin (mutant F166A, pH 5.2); 0.00091 mM for allosamidin (mutant W197A, pH 5.2)
Variants: F166A (decrease in specific activity to 5-10% of wild-type, the sugar residue affinity of +1 subsite is strongly reduced. No effect on IC50 value of inhibitor allosamidin); W197A (decrease in specific activity to 5-10% of wild-type, the sugar residue affinity of +1 subsite is strongly reduced. No effect on IC50 value of inhibitor allosamidin)
Application: analysis (transglycosylation reaction takes place under the conditions used for HPLC analysis, but not under the ESI-MS conditions)

Neeraja, C.; Moerschbacher, B.; Podile, A.R. Fusion of cellulose binding domain to the catalytic domain improves the activity and conformational stability of chitinase in Bacillus licheniformis DSM13 (2010), Biores. Technol., 101, 3635-3641.
Organisms: Bacillus licheniformis, Bacillus licheniformis DSM 13
Protein: strain DSM13 [Bacillus licheniformis, Bacillus licheniformis DSM 13]
Substrates and products: chitohexaose + H2O -> chitobiose + ? (product: enzyme deletion mutant rapidly hydrolyses chitohexaose and chitotetraose to chitobiose compared to chimera which hydrolyses chitohexaose and chitotetraose to chitotriose and chitobiose) [Bacillus licheniformis, Bacillus licheniformis DSM 13]; chitotetraose + H2O -> 2 chitobiose (product: enzyme deletion mutant rapidly hydrolyses chitohexaose and chitotetraose to chitobiose compared to chimera which hydrolyses chitohexaose and chitotetraose to chitotriose and chitobiose) [Bacillus licheniformis, Bacillus licheniformis DSM 13]
Variants: construction of a deletion mutant lacking the C-terminal chitin binding domain and of a hybrid chitinase consisting of the N-terminal catalytic domain fused to cellulose binding domain from the cellobiohydrolase II gene of Trichoderma reesei. Both recombinant chitinases retain their ability to bind to glycol-chitin. The deletion mutant is more effective on colloidal chitin than the chimera. The fusion to the cdellulose binding domain improves the affinity to colloidal chitin, activity and conformational stability in the chimera when compared with the deletion mutant [Bacillus licheniformis]
Cloning: expression in Escherichia coli [Bacillus licheniformis]

Songsiriritthigul, C.; Lapboonrueng, S.; Pechsrichuang, P.; Pesatcha, P.; Yamabhai, M. Expression and characterization of Bacillus licheniformis chitinase (ChiA), suitable for bioconversion of chitin waste (2010), Biores. Technol., 101, 4096-4103.
Organisms: Bacillus licheniformis, Bacillus licheniformis DSM 8785
Protein: chiA (B7UB89) (isoform ChiA; strain DSM8785) [Bacillus licheniformis, Bacillus licheniformis DSM 8785]
Substrates and products: 4-nitrophenyl beta-N,N'-diacetylchitobioside + H2O -> 4-nitrophenol + N,N'-diacetylchitobiose [Bacillus licheniformis, Bacillus licheniformis DSM 8785]; colloidal chitin + H2O -> N-acetyl-D-glucosamine + N,N'-diacetylchitobiose [Bacillus licheniformis, Bacillus licheniformis DSM 8785]
KM: 0.03 mM for 4-nitrophenyl beta-N,N'-diacetylchitobioside (pH 6.0, 37°C) [Bacillus licheniformis]
kcat: 0.31 s-1 for 4-nitrophenyl beta-N,N'-diacetylchitobioside (pH 6.0, 37°C) [Bacillus licheniformis]
kcat/KM: 10.3 mM-1 s-1 for 4-nitrophenyl-chitobiose (pH 6.0, 37°C) [Bacillus licheniformis]
Specific activity: 0.294 µmol/min/mg (substrate 4-nitrophenyl-chitobiose, pH 6.0, 37°C) [Bacillus licheniformis]
Localisation: cytosol [Bacillus licheniformis]; periplasm [Bacillus licheniformis]
Subunits: x * 66801, calculated, x * 66000, SDS-PAGE [Bacillus licheniformis]
Molecular weight: 66000 Da (x * 66801, calculated, x * 66000, SDS-PAGE) [Bacillus licheniformis]; 66801 Da (x * 66801, calculated, x * 66000, SDS-PAGE) [Bacillus licheniformis]
pH optimum: 6 [Bacillus licheniformis]
pH stability: 4-11 [Bacillus licheniformis]
Storage: -25°C, 20% glycerol, up to one year with more than 80% residual activity [Bacillus licheniformis]
Cloning: expression in Escherichia coli [Bacillus licheniformis]
Application: synthesis (recombinant enzyme produced in Escherichia coli can efficiently convert colloidal chitin to N-acetyl glucosamine and chitobiose at pH 4.0, 6.0 and 9.0 at 50°C and retains its activity up to 3 days under these conditions) [Bacillus licheniformis]

Li, A.N.; Yu, K.; Liu, H.Q.; Zhang, J.; Li, H.; Li, D.C. Two novel thermostable chitinase genes from thermophilic fungi: cloning, expression and characterization (2010), Biores. Technol., 101, 5546-5551.
Organisms: Thermoascus aurantiacus, Thermochaetoides thermophila
Protein: A6YJX1 (var. levisporus) [Thermoascus aurantiacus]; B3GGC7 [Thermochaetoides thermophila]
Substrates and products: chitosan + H2O -> chitosan oligosaccharides (11.8% of the activity with colloidal chitin) [Thermoascus aurantiacus]; chitosan + H2O -> chitosan oligosaccharides (17.4% of the activity with colloidal chitin) [Thermochaetoides thermophila]; colloidal chitin + H2O -> GlcNAcbeta(1-4)GlcNAc + ? (product: major product) [Thermoascus aurantiacus, Thermochaetoides thermophila]; no substrate: 4-nitrophenyl-(GlcNAc) [Thermoascus aurantiacus, Thermochaetoides thermophila]; powdery chitin + H2O -> ? (15.4% of the activity with colloidal chitin) [Thermoascus aurantiacus]; powdery chitin + H2O -> ? (32.2% of the activity with colloidal chitin) [Thermochaetoides thermophila]
Subunits: x * 47300, SDS-PAGE [Thermochaetoides thermophila]; x * 48400, SDS-PAGE [Thermoascus aurantiacus]
Molecular weight: 47300 Da (x * 47300, SDS-PAGE) [Thermochaetoides thermophila]; 48400 Da (x * 48400, SDS-PAGE) [Thermoascus aurantiacus]
pH optimum: 5.5 [Thermochaetoides thermophila]; 8 [Thermoascus aurantiacus]
Temperature optimum: 50 °C [Thermoascus aurantiacus]; 60 °C [Thermochaetoides thermophila]
Thermal stability: 50 °C (60 min, 95% residual activity) [Thermoascus aurantiacus]; 60 °C (60 min, 96.7% residual activity) [Thermochaetoides thermophila]
Cloning: expression in Pichia pastoris [Thermoascus aurantiacus, Thermochaetoides thermophila]

Chen, W.M.; Chen, G.H.; Chen, C.S.; Jiang, S.T. Cloning, expression and purification of Bacillus cereus endochitinase in the Escherichia coli AD494(DE3)pLysS expression system (2009), Biosci. Biotechnol. Biochem., 73, 1172-1174.
Organisms: Bacillus cereus
Substrates and products: 4-nitrophenyl beta-D-GlcNAc + H2O -> 4-nitrophenol + N-acetyl-D-glucosamine (0.8% of the activity with 4-nitrophenyl-(beta-D-GlcNAc)3); 4-nitrophenyl-GlcNAcbeta(1-4)GlcNAcbeta(1-4)GlcNAc + H2O -> 4-nitrophenol + GlcNAcbeta(1-4)GlcNAcbeta(1-4)GlcNAc; carboxymethyl cellulose + H2O -> ? (1.9% of the activity with colloidal chitin); chitin powder + H2O -> ? (16.6% of the activity with colloidal chitin); chitosan + H2O -> ? (45.2% of the activity with colloidal chitin); colloidal chitin + H2O -> ?; glycol chitosan + H2O -> ? (3.0% of the activity with colloidal chitin); no substrate: cellulose, Avicel PH-101
Metals and ions: Co2+ (activation); Mn2+ (activation)
Activators (+): 2-mercaptoethanol; Urea
Post-translational modification: proteolytic modification (amino acid sequence lacks 33 N-terminal amino acids)
Subunits: x * 74500, calculated, x * 69600, SDS-PAGE of recombinant enzyme
Molecular weight: 69600 Da (x * 74500, calculated, x * 69600, SDS-PAGE of recombinant enzyme); 74500 Da (x * 74500, calculated, x * 69600, SDS-PAGE of recombinant enzyme)
Cloning: expression in Escherichia coli

Songsiriritthigul, C.; Pesatcha, P.; Eijsink, V.G.; Yamabhai, M. Directed evolution of a Bacillus chitinase (2009), Biotechnol. J., 4, 501-509.
Organisms: Bacillus licheniformis
Protein: chiA (B7UB89) (isoform ChiA)
Substrates and products: 4-nitrophenyl beta-N,N'-diacetylchitobioside + H2O -> 4-nitrophenol + N,N'-diacetylchitobiose
KM: 0.03 mM for 4-nitrophenyl beta-N,N'-diacetylchitobioside (mutant N29S/A234V/Q387R/V465A/D480N, pH 6.0, 37°C); 0.03 mM for 4-nitrophenyl beta-N,N'-diacetylchitobioside (wild-type, strain DSM8785, pH 6.0, 37°C); 0.06 mM for 4-nitrophenyl beta-N,N'-diacetylchitobioside (mutant N29S/A234V/Q387R/V465A/D480N, pH 3.0, 37°C); 0.06 mM for 4-nitrophenyl beta-N,N'-diacetylchitobioside (wild-type, strain DSM13, pH 6.0, 37°C); 0.1 mM for 4-nitrophenyl beta-N,N'-diacetylchitobioside (wild-type, strain DSM13, pH 3.0, 37°C); 0.11 mM for 4-nitrophenyl beta-N,N'-diacetylchitobioside (wild-type, strain DSM8785, pH 3.0, 37°C)
kcat: 0.14 s-1 for 4-nitrophenyl beta-N,N'-diacetylchitobioside (wild-type, strain DSM8785, pH 3.0, 37°C); 0.17 s-1 for 4-nitrophenyl beta-N,N'-diacetylchitobioside (wild-type, strain DSM13, pH 3.0, 37°C); 0.23 s-1 for 4-nitrophenyl beta-N,N'-diacetylchitobioside (mutant N29S/A234V/Q387R/V465A/D480N, pH 3.0, 37°C); 0.31 s-1 for 4-nitrophenyl beta-N,N'-diacetylchitobioside (wild-type, strain DSM8785, pH 6.0, 37°C); 0.43 s-1 for 4-nitrophenyl beta-N,N'-diacetylchitobioside (wild-type, strain DSM13, pH 6.0, 37°C); 0.65 s-1 for 4-nitrophenyl beta-N,N'-diacetylchitobioside (mutant N29S/A234V/Q387R/V465A/D480N, pH 6.0, 37°C)
kcat/KM: 1.36 mM-1 s-1 for 4-nitrophenyl-chitobiose (wild-type, strain DSM8785, pH 3.0, 37°C); 1.69 mM-1 s-1 for 4-nitrophenyl-chitobiose (wild-type, strain DSM13, pH 3.0, 37°C); 4.1 mM-1 s-1 for 4-nitrophenyl-chitobiose (mutant N29S/A234V/Q387R/V465A/D480N, pH 3.0, 37°C); 7.55 mM-1 s-1 for 4-nitrophenyl-chitobiose (wild-type, strain DSM13, pH 6.0, 37°C); 10.3 mM-1 s-1 for 4-nitrophenyl-chitobiose (wild-type, strain DSM8785, pH 6.0, 37°C); 19.4 mM-1 s-1 for 4-nitrophenyl-chitobiose (mutant N29S/A234V/Q387R/V465A/D480N, pH 6.0, 37°C)
Variants: E157G/S193D/A216V/P565S (complete loss of activity); N29S/A234V/Q387R/V465A/D480N (kcat/Km of the mutant chitinase is 2.7- and 2.3fold higher than the average kcat/Km of wild types at pH 3.0 and 6.0)
pH optimum: 6
Temperature optimum: 45-60 °C

Dehestani, A.; Kazemitabar, K.; Ahmadian, G.; Jelodar, N.B.; Salmanian, A.H.; Seyedi, M.; Rahimian, H.; Ghasemi, S. Chitinolytic and antifungal activity of a Bacillus pumilus chitinase expressed in Arabidopsis (2010), Biotechnol. Lett., 32, 539-546.
Organisms: Bacillus pumilus, Bacillus pumilus SG2
Protein: Q2I0I7 (isoform ChiS) [Bacillus pumilus, Bacillus pumilus SG2]
Variants: expression of Bacillus pumilus SG2 chitinase gene and its truncated form lacking chitin binding and fibronectin type III domains in Arabidopsis thaliana plants. The two enzyme forms show almost equal hydrolytic activity toward colloidal chitin. Recombinant enzyme in plant protein extracts displays a high inhibitory effect on spore germination and radial growth of hyphae in Alternaria brassicicola, Fusarium graminearum and Botrytis cinerea, while the activity of the truncated enzyme is strongly abolished [Bacillus pumilus]
Cloning: expression in Arabidopsis thaliana [Bacillus pumilus]
Application: agriculture (expression of Bacillus pumilus SG2 chitinase gene and its truncated form lacking chitin binding and fibronectin type III domains in Arabidopsis thaliana plants. The two enzyme forms show almost equal hydrolytic activity toward colloidal chitin. Recombinant enzyme in plant protein extracts displays a high inhibitory effect on spore germination and radial growth of hyphae in Alternaria brassicicola, Fusarium graminearum and Botrytis cinerea, while the activity of the truncated enzyme is strongly abolished) [Bacillus pumilus]

Liu, C.L.; Shen, C.R.; Hsu, F.F.; Chen, J.K.; Wu, P.T.; Guo, S.H.; Lee, W.C.; Yu, F.W.; Mackey, Z.B.; Turk, J.; Gross, M.L. Isolation and identification of two novel SDS-resistant secreted chitinases from Aeromonas schubertii (2009), Biotechnol. Prog., 25, 124-131.
Organisms: Aeromonas schubertii
Substrates and products: chitin + H2O -> ? (product: formation of hexameric chitooligosaccharide)
Subunits: x * 53527, isoform ASCHI53, x * 61202, isoform ASCHI61, MALDI-TOF. x * 4300, isoform ASCHI53, x * 55000, isoform ASCHI61, SDS-PAGE
Molecular weight: 53527 Da (x * 53527, isoform ASCHI53, x * 61202, isoform ASCHI61, MALDI-TOF. x * 4300, isoform ASCHI53, x * 55000, isoform ASCHI61, SDS-PAGE); 55000 Da (x * 53527, isoform ASCHI53, x * 61202, isoform ASCHI61, MALDI-TOF. x * 4300, isoform ASCHI53, x * 55000, isoform ASCHI61, SDS-PAGE); 61202 Da (x * 53527, isoform ASCHI53, x * 61202, isoform ASCHI61, MALDI-TOF. x * 4300, isoform ASCHI53, x * 55000, isoform ASCHI61, SDS-PAGE)
Stability: ASCHI53 and ASCHI61 retain, respectively, 65% and 75%, of their chitinase activity in the presence of 5% SDS and 100% of their activity in the presence of 10% 2-mercaptoethanol

Fleuri, L.; Kawaguti, H.; Sato, H. Production, purification and application of extracellular chitinase from Cellulosimicrobium cellulans 191 (2009), Braz. J. Microbiol., 40, 623-630.
Organisms: Cellulosimicrobium cellulans, Cellulosimicrobium cellulans 191
Substrates and products: purified enzyme is able to lyse the cell wall of Rhizopus oligosporus, Mucor miehei, Penicillium sp., Streptomyces phaerochromogenes, and to form protoplasts [Cellulosimicrobium cellulans, Cellulosimicrobium cellulans 191]
Subunits: x * 61000, SDS-PAGE [Cellulosimicrobium cellulans]
Molecular weight: 61000 Da (x * 61000, SDS-PAGE) [Cellulosimicrobium cellulans]

Adrangi, S.; Faramarzi, M.A.; Shahverdi, A.R.; Sepehrizadeh, Z. Purification and characterization of two extracellular endochitinases from Massilia timonae (2010), Carbohydr. Res., 345, 402-407.
Organisms: Massilia timonae
Substrates and products: chitin + H2O -> ? (isolated from crab shell, 18% of the activity with colloidal chitin for isoform Chi-56, 27% for isoform Chi-64); colloidal chitin + H2O -> ?; no substrate: flake chitin, chitosan with degree of acetylation 96.9, carboxymethyl cellulose. No exochitinase activity for both isoform Chi-56 and Chi-64
Metals and ions: Mn2+ (1 mM, 117% of initial activity, isoform Chi-56, 131% of initial activity, isoform Chi-64)
Inhibitors (-): EDTA (1 mM, 64% of initial activity, isoform Chi-56, 65% of initial activity, isoform Chi-64); Hg2+ (1 mM, 58% of initial activity, isoform Chi-56, 54% of initial activity, isoform Chi-64)
Subunits: x * 64000, isoform Chi-64, SDS-PAGE; monomer (1 * 56000, isoform Chi-560, SDS-PAGE)
Molecular weight: 28000 Da (gel filtration, isoform Chi-64); 56000 Da (gel filtration, isoform Chi-56); 64000 Da (x * 64000, isoform Chi-64, SDS-PAGE)
pH optimum: 5 (both isoform Chi-56 and Chi-64)
Temperature optimum: 55 °C (isoform Chi-56); 60 °C (isoform Chi-64)
pI: 8.5 (isoelectric focusing, both isoform Chi-56 and Chi-64)

Baker, L.G.; Specht, C.A.; Lodge, J.K. Chitinases are essential for sexual development but not vegetative growth in Cryptococcus neoformans (2009), Eukaryot. Cell, 8, 1692-1705.
Organisms: Cryptococcus neoformans
Function: physiological function (endochitinases Chi2, Chi22 actively degrade chitinoligomeric substrates. A mutant strain lacking isoforms chi2, chi21, chi22, chi4 is unable to cleave 4-methylumbelliferyl-(GlcNAc)3. Strains containing only Chi4 or Chi21 also show no activity on 4-methylumbelliferyl-(GlcNAc)3. A strain containing only the endochitinase Chi22 has measurable activity against 4-methylumbelliferyl-(GlcNAc)3 when the cells are grown on either GlcNAc or glucose as a carbon source, although less on the glucose carbon source. A strain containing only Chi2 has measurable activity when grown on both glucose and GlcNAc Chi2, Chi21, and Chi4 are each involved in sexual reproduction)
Localisation: extracellular (isoform Chi22)
Variants: a mutant strain lacking isoforms chi2, chi21, chi22, chi4 is unable to cleave 4-methylumbelliferyl-(GlcNAc)3. Strains containing only Chi4 or Chi21 also show no activity on 4-methylumbelliferyl-(GlcNAc)3. A strain containing only the endochitinase Chi22 has measurable activity against 4-methylumbelliferyl-(GlcNAc)3 when the cells are grown on either GlcNAc or glucose as a carbon source, although less on the glucose carbon source. A strain containing only Chi2 has measurable activity when grown on both glucose and GlcNAc
Names used: Chi21; Chi22

Krykbaev, R.; Fitz, L.J.; Reddy, P.S.; Winkler, A.; Xuan, D.; Yang, X.; Fleming, M.; Wolf, S.F. Evolutionary and biochemical differences between human and monkey acidic mammalian chitinases (2010), Gene, 452, 63-71.
Organisms: Homo sapiens, Macaca fascicularis
Protein: D3GG13 [Macaca fascicularis]
Substrates and products: 4-methylumbelliferyl beta-N,N'-diacetylchitobioside + H2O -> 4-methylumbelliferol + N,N'-diacetylchitobiose [Homo sapiens, Macaca fascicularis]; 4-methylumbelliferyl chitobioside + H2O -> 4-methylumbelliferone + chitobiose [Homo sapiens, Macaca fascicularis]; carboxymethyl-substituted chitin labeled with Remazol Brilliant Violet + H2O -> ? [Homo sapiens, Macaca fascicularis]
Inhibitors (-): methylallosamidin [Homo sapiens, Macaca fascicularis]
IC50: 0.0000057 mM for methylallosamidin (pH 5.0, 25°C) [Homo sapiens]; 0.000054 mM for methylallosamidin (pH 5.0, 25°C) [Macaca fascicularis]
KM: 0.007 mM for 4-methylumbelliferyl chitobioside (pH 5.0, 25°C) [Macaca fascicularis]; 0.032 mM for 4-methylumbelliferyl chitobioside (pH 5.0, 25°C) [Homo sapiens]
kcat: 3 s-1 for 4-methylumbelliferyl chitobioside (pH 5.0, 25°C) [Homo sapiens]; 31.8 s-1 for 4-methylumbelliferyl chitobioside (pH 5.0, 25°C) [Macaca fascicularis]
kcat/KM: 0.09 mM-1 s-1 for 4-methylumbelliferyl chitobioside (pH 5.0, 25°C) [Homo sapiens]; 4.5 mM-1 s-1 for 4-methylumbelliferyl chitobioside (pH 5.0, 25°C) [Macaca fascicularis]
Source tissue: stomach (high expression of isoform CHIA, no expression of pseudogene CHIA-L1) [Homo sapiens]; stomach (high expression of isoform CHIA-L1, no expression of isoform CHIA) [Macaca fascicularis]
Post-translational modification: proteolytic modification (sequence contains a hydrophobic leader sequence of 21 amino acids) [Macaca fascicularis]
Subunits: x * 52200, calculated [Macaca fascicularis]
Molecular weight: 52200 Da (x * 52200, calculated) [Macaca fascicularis]
pH optimum: 5 [Homo sapiens, Macaca fascicularis]
pH range: 2 (20% of maximum activity) [Macaca fascicularis]; 2 (30% of maximum activity) [Homo sapiens]; 3.5 (20% of maximum activity) [Macaca fascicularis]; 3.5 (30% of maximum activity) [Homo sapiens]; 6.5 (20% of maximum activity) [Macaca fascicularis]; 6.5 (30% of maximum activity) [Homo sapiens]
Names used: MACase [Macaca fascicularis]

Lienemann, M.; Boer, H.; Paananen, A.; Cottaz, S.; Koivula, A. Toward understanding of carbohydrate binding and substrate specificity of a glycosyl hydrolase 18 family (GH-18) chitinase from Trichoderma harzianum (2009), Glycobiology, 19, 1116-1126.
Organisms: Trichoderma harzianum
Inhibitors (-): allosamidin (binding is dependent on the E172 residue, the acid/base catalyst of isoform Chit42)
Variants: D170A/E172Q (improved binding afinities toward substrates (GlcNAc)5, (GlcNAc)6, and GlcNbeta-4(GlcNAc)4); E172Q (mutant of isoform Chi42, catalytically inactive. The E172Q mutant binds chitinoligosaccharides, tetra-, penta- and hexamers, with an increasing affinity from 12 to 0.2 microM whereas no binding of chitinbiose, -triose or 3-sialyl-N-acetyllactosamine can be measured); E317A/E172Q (affinity decrease down to 20-25% of the affinity of the E172Q reference protein for substrates (GlcNAc)5, (GlcNAc)6); T133D (mutation alters substrate binding specificity of Chit42 toward binding of GlcNbeta-4(GlcNAc)4 by providing a counter charge at subsite -3); T133D/E172Q (decrease in affinities for all ligands by about 65-80%); T133N/E172Q (no significant loss of affinity for any of the compounds tested, increase in the selectivity for Galbeta-4(GlcNAc)4); W246A/E172Q (strong decrease in affinity for all ligands tested); W48A/E172Q (strong decrease in affinity for all ligands tested)

Taira, T.; Hayashi, H.; Tajiri, Y.; Onaga, S.; Uechi, G.; Iwasaki, H.; Ohnuma, T.; Fukamizo, T. A plant class V chitinase from a cycad (Cycas revoluta): biochemical characterization, cDNA isolation, and posttranslational modification (2009), Glycobiology, 19, 1452-1461.
Organisms: Cycas revoluta
Protein: crchiA (Q4W6L6) (isoform ChiA)
Substrates and products: GlcNAcbeta(1-4)GlcNAcbeta(1-4)GlcNAcbeta(1-4)GlcNAcbeta(1-4)GlcNAcbeta(1-4)GlcNAc + H2O -> 2 GlcNAcbeta(1-4)GlcNAcbeta(1-4)GlcNAc (product: main product, minor products (GlcNAc)2 and (GlcNAc)4 are produced in the molar ratio (GlcNAc)3:(GlcNAc)2:(GlcNAc)4 of 1:0.3:0.4); enzyme exhibits transglycosylation activity
Source tissue: leaf (leaf rachise)
Post-translational modification: glycoprotein (mature pürotein is N-glycosylated at residue N222); proteolytic modification (sequence contains a N-terminal signal peptide, mature protein comprises residues Q24-G370)
Subunits: x * 38000, SDS-PAGE of mature protein
Molecular weight: 38000 Da (x * 38000, SDS-PAGE of mature protein)
pH optimum: 4-5
Temperature optimum: 50-60 °C
pI: 5.6 (isoelectric focusing)

Fernandez-Caballero, C.; Romero, I.; Goni, O.; Escribano, M.I.; Merodio, C.; Sanchez-Ballesta, M.T. Characterization of an antifungal and cryoprotective class I chitinase from table grape berries (Vitis vinifera cv. Cardinal) (2009), J. Agric. Food Chem., 57, 8893-8900.
Organisms: Vitis vinifera
Protein: VitviT2T_003208 (Q546P8) (cv. Cardinal)
Substrates and products: carboxymethylated-chitin-remazol brilliant violet + H2O -> ?
Specific activity: 5.36 µmol/min/mg (37°C)
Function: physiological function (enzyme exhibits in vitro antifungal activity against Botrytis cinerea and is able to cryoprotect lactate dehydrogenase against freeze/thaw inactivation)
Source tissue: skin
pH optimum: 6
pH range: 4.5-8 (more than 50% of maximum activity within)
Temperature optimum: 50 °C
Thermal stability: 50 °C (more than 50% of maximum activity)
Cloning: expression in Escherichia coli
Purification: recombinant protein, from inclusion bodies
Names used: Chit1b

Seibold, M.A.; Reese, T.A.; Choudhry, S.; Salam, M.T.; Beckman, K.; Eng, C.; Atakilit, A.; Meade, K.; Lenoir, M.; Watson, H.G.; Thyne, S.; Kumar, R.; Weiss, K.B.; Grammer, L.C.; Avila, P.; Schleimer, R.P.; Fahy, J.V.; Rodriguez-Santana, J.; Rodriguez-Cintron, W.; Boot, R.G.; Sheppard, D.; Gilliland, F.D.; et al. Differential enzymatic activity of common haplotypic versions of the human acidic mammalian chitinase protein (2009), J. Biol. Chem., 284, 19650-19658.
Organisms: Homo sapiens
Protein: CHIA (Q9BZP6)
Substrates and products: 4-methylumbelliferyl 2-acetamido-4-O-(2-acetamido-2,4-dideoxy-beta-D-xylo-hexopyranosyl)-2-deoxy-beta-D-glucopyranoside + H2O -> 4-methylumbelliferol + 2-acetamido-4-O-(2-acetamido-2,4-dideoxy-beta-D-xylo-hexopyranosyl)-2-deoxy-beta-D-glucopyranoside
KM: 0.03 mM for 4-methylumbelliferyl 2-acetamido-4-O-(2-acetamido-2,4-dideoxy-beta-D-xylo-hexopyranosyl)-2-deoxy-beta-D-glucopyranoside (mutant N45D/D47N/R61M, pH 4.6, 37°C); 0.048 mM for 4-methylumbelliferyl 2-acetamido-4-O-(2-acetamido-2,4-dideoxy-beta-D-xylo-hexopyranosyl)-2-deoxy-beta-D-glucopyranoside (mutant N45D/D47N/R61M, pH 2.2, 37°C); 0.07 mM for 4-methylumbelliferyl 2-acetamido-4-O-(2-acetamido-2,4-dideoxy-beta-D-xylo-hexopyranosyl)-2-deoxy-beta-D-glucopyranoside (wild-type, pH 4.6, 37°C); 0.072 mM for 4-methylumbelliferyl 2-acetamido-4-O-(2-acetamido-2,4-dideoxy-beta-D-xylo-hexopyranosyl)-2-deoxy-beta-D-glucopyranoside (mutant N45D/D47N/R61M, pH 7.0, 37°C); 0.134 mM for 4-methylumbelliferyl 2-acetamido-4-O-(2-acetamido-2,4-dideoxy-beta-D-xylo-hexopyranosyl)-2-deoxy-beta-D-glucopyranoside (wild-type, pH 7.0, 37°C); 0.171 mM for 4-methylumbelliferyl 2-acetamido-4-O-(2-acetamido-2,4-dideoxy-beta-D-xylo-hexopyranosyl)-2-deoxy-beta-D-glucopyranoside (wild-type, pH 2.2, 37°C)
kcat: 0.05 s-1 for 4-methylumbelliferyl 2-acetamido-4-O-(2-acetamido-2,4-dideoxy-beta-D-xylo-hexopyranosyl)-2-deoxy-beta-D-glucopyranoside (wild-type, pH 7.0, 37°C); 0.34 s-1 for 4-methylumbelliferyl 2-acetamido-4-O-(2-acetamido-2,4-dideoxy-beta-D-xylo-hexopyranosyl)-2-deoxy-beta-D-glucopyranoside (wild-type, pH 2.2, 37°C); 0.56 s-1 for 4-methylumbelliferyl 2-acetamido-4-O-(2-acetamido-2,4-dideoxy-beta-D-xylo-hexopyranosyl)-2-deoxy-beta-D-glucopyranoside (mutant N45D/D47N/R61M, pH 7.0, 37°C); 0.713 s-1 for 4-methylumbelliferyl 2-acetamido-4-O-(2-acetamido-2,4-dideoxy-beta-D-xylo-hexopyranosyl)-2-deoxy-beta-D-glucopyranoside (wild-type, pH 4.6, 37°C); 1.43 s-1 for 4-methylumbelliferyl 2-acetamido-4-O-(2-acetamido-2,4-dideoxy-beta-D-xylo-hexopyranosyl)-2-deoxy-beta-D-glucopyranoside (mutant N45D/D47N/R61M, pH 2.2, 37°C); 1.83 s-1 for 4-methylumbelliferyl 2-acetamido-4-O-(2-acetamido-2,4-dideoxy-beta-D-xylo-hexopyranosyl)-2-deoxy-beta-D-glucopyranoside (mutant N45D/D47N/R61M, pH 4.6, 37°C)
Variants: N45D/D47N/R61M (natural mutant based on single nucleotide polymorphisms. The mutant is 4-, 2.5-, and 10fold more active than the wild type AMCase isoform at pH 2.2, 4.6, and 7.0, respectively)
Crystal structure: three-dimensional modeling of variant isoforms. The overall protein fold is not altered in mutant N45D/D47N/R61M
Application: medicine (resequencing of all 12 AMCase exons in three diverse populations: African Americans, Puerto Ricans, and Mexicans leads to identification of 21 variants including four 5-untranslated region variants, nine non-synonymous single nucleotide polymorphisms, four synonymous single nucleotide polymorphisms, a 3-untranslated region single nucleotide polymorphism, and three intronic single nucleotide polymorphisms. Among the non-synonymous single nucleotide polymorphisms eight variants are common to all three racial groups single nucleotide polymorphisms: A290G, N45D, G296A, D47N, G339T, R61M, G461A, G102R, A531G, K125R, G1172A, V339I, T1218C, F354S, and G1452T, G432V. Minimal linkage disequilibrium is exhibited between these variants with the exception of single nucleotide polymorphisms A290G, G296A, and G339T. The G339T single nucelotide polymorphism is associated with asthma protection in some populations)
Names used: AMCase